L-arginine biosynthesis: steps and enzymes across species

Class: Amino-acid biosynthesis. Curated in 921 organisms.

Members:
- Putative [LysW]-L-2-aminoadipate/[LysW]-L-glutamate phosphate reductase (EC 1.2.1.103, 1.2.1.106), 17 proteins: [amino-group carrier protein]-C-terminal-N-(1-carboxy-5-oxopentan-1-yl)-L-glutamine + phosphate + NADP(+) = [amino-group carrier protein]-C-terminal-N-(1-carboxy-5-phosphooxy-5-oxopentan-1-yl)-L-glutamine + NADPH + H(+); [amino-group carrier protein]-C-terminal-gamma-(L-glutamyl-5-semialdehyde)-L-glutamate + phosphate + NADP(+) = [amino-group carrier protein]-C-terminal-gamma-(5-phospho-L-glutamyl)-L-glutamate + NADPH + H(+)
- Putative [LysW]-aminoadipate/[LysW]-glutamate kinase (EC 2.7.2.17, 2.7.2.19), 13 proteins: [amino-group carrier protein]-C-terminal-N-(1,4-dicarboxybutan-1-yl)-L-glutamine + ATP = [amino-group carrier protein]-C-terminal-N-(1-carboxy-5-phosphooxy-5-oxopentan-1-yl)-L-glutamine + ADP; [amino-group carrier protein]-C-terminal-gamma-(L-glutamyl)-L-glutamate + ATP = [amino-group carrier protein]-C-terminal-gamma-(5-phospho-L-glutamyl)-L-glutamate + ADP
- [LysW]-aminoadipate/[LysW]-glutamate kinase (EC 2.7.2.17, 2.7.2.19), 10 proteins: [amino-group carrier protein]-C-terminal-N-(1,4-dicarboxybutan-1-yl)-L-glutamine + ATP = [amino-group carrier protein]-C-terminal-N-(1-carboxy-5-phosphooxy-5-oxopentan-1-yl)-L-glutamine + ADP; [amino-group carrier protein]-C-terminal-gamma-(L-glutamyl)-L-glutamate + ATP = [amino-group carrier protein]-C-terminal-gamma-(5-phospho-L-glutamyl)-L-glutamate + ADP
- [LysW]-lysine/[LysW]-ornithine hydrolase (EC 3.5.1.130, 3.5.1.132), 9 proteins: [amino-group carrier protein]-C-terminal-gamma-(L-lysyl)-L-glutamate + H2O = [amino-group carrier protein]-C-terminal-L-glutamate + L-lysine; [amino-group carrier protein]-C-terminal-gamma-(L-ornithyl)-L-glutamate + H2O = [amino-group carrier protein]-C-terminal-L-glutamate + L-ornithine
- Putative [LysW]-aminoadipate semialdehyde/glutamate semialdehyde transaminase (EC 2.6.1.118, 2.6.1.124), 6 proteins: [amino-group carrier protein]-C-terminal-gamma-(L-lysyl)-L-glutamate + 2-oxoglutarate = [amino-group carrier protein]-C-terminal-N-(1-carboxy-5-oxopentan-1-yl)-L-glutamine + L-glutamate; [amino-group carrier protein]-C-terminal-gamma-(L-ornithyl)-L-glutamate + 2-oxoglutarate = [amino-group carrier protein]-C-terminal-gamma-(L-glutamyl-5-semialdehyde)-L-glutamate + L-glutamate
- Putative [LysW]-lysine/[LysW]-ornithine hydrolase (EC 3.5.1.130, 3.5.1.132), 6 proteins: [amino-group carrier protein]-C-terminal-gamma-(L-lysyl)-L-glutamate + H2O = [amino-group carrier protein]-C-terminal-L-glutamate + L-lysine; [amino-group carrier protein]-C-terminal-gamma-(L-ornithyl)-L-glutamate + H2O = [amino-group carrier protein]-C-terminal-L-glutamate + L-ornithine
- N-acetylornithine carbamoyltransferase (EC 2.1.3.9), 4 proteins: N(2)-acetyl-L-ornithine + carbamoyl phosphate = N(2)-acetyl-L-citrulline + phosphate + H(+)
- [LysW]-aminoadipate semialdehyde/glutamate semialdehyde transaminase (EC 2.6.1.118, 2.6.1.124), 3 proteins: [amino-group carrier protein]-C-terminal-gamma-(L-lysyl)-L-glutamate + 2-oxoglutarate = [amino-group carrier protein]-C-terminal-N-(1-carboxy-5-oxopentan-1-yl)-L-glutamine + L-glutamate; [amino-group carrier protein]-C-terminal-gamma-(L-ornithyl)-L-glutamate + 2-oxoglutarate = [amino-group carrier protein]-C-terminal-gamma-(L-glutamyl-5-semialdehyde)-L-glutamate + L-glutamate
- Alpha-aminoadipate/glutamate carrier protein LysW, 3 proteins
- [LysW]-L-2-aminoadipate/[LysW]-L-glutamate phosphate reductase (EC 1.2.1.103, 1.2.1.106), 3 proteins: [amino-group carrier protein]-C-terminal-N-(1-carboxy-5-oxopentan-1-yl)-L-glutamine + phosphate + NADP(+) = [amino-group carrier protein]-C-terminal-N-(1-carboxy-5-phosphooxy-5-oxopentan-1-yl)-L-glutamine + NADPH + H(+); [amino-group carrier protein]-C-terminal-gamma-(L-glutamyl-5-semialdehyde)-L-glutamate + phosphate + NADP(+) = [amino-group carrier protein]-C-terminal-gamma-(5-phospho-L-glutamyl)-L-glutamate + NADPH + H(+)
- N-succinylornithine carbamoyltransferase (EC 2.1.3.11), 2 proteins: N(2)-succinyl-L-ornithine + carbamoyl phosphate = N(2)-succinyl-L-citrulline + phosphate + H(+)
- Glutamate--LysW ligase ArgX (EC 6.3.2.-), 2 proteins: [amino-group carrier protein]-C-terminal-L-glutamate + L-glutamate + ATP = [amino-group carrier protein]-C-terminal-gamma-(L-glutamyl)-L-glutamate + ADP + phosphate + H(+)
- N-acetyl-L-citrulline deacetylase (EC 3.5.1.-), 1 protein: N(2)-acetyl-L-citrulline + H2O = L-citrulline + acetate; N(2)-acetyl-L-ornithine + H2O = L-ornithine + acetate
- Arginine synthetase ArcE (EC 6.3.-.-), 1 protein: L-arginine + ADP + phosphate + H(+) = L-citrulline + NH4(+) + ATP
Regulators:
- Arginine repressor, 273 proteins

Sub-pathway: L-ornithine and N-acetyl-L-glutamate from L-glutamate and N(2)-acetyl-L-ornithine (cyclic)
Step 1 of 1:
- Arginine biosynthesis bifunctional protein ArgJ (EC 2.3.1.35, 2.3.1.1), 123 proteins: N(2)-acetyl-L-ornithine + L-glutamate = N-acetyl-L-glutamate + L-ornithine; L-glutamate + acetyl-CoA = N-acetyl-L-glutamate + CoA + H(+)
- Arginine biosynthesis bifunctional protein ArgJ, mitochondrial (EC 2.3.1.35, 2.3.1.1), 67 proteins: N(2)-acetyl-L-ornithine + L-glutamate = N-acetyl-L-glutamate + L-ornithine; L-glutamate + acetyl-CoA = N-acetyl-L-glutamate + CoA + H(+)
- Arginine biosynthesis bifunctional protein ArgJ, chloroplastic (EC 2.3.1.35, 2.3.1.1), 11 proteins: N(2)-acetyl-L-ornithine + L-glutamate = N-acetyl-L-glutamate + L-ornithine; L-glutamate + acetyl-CoA = N-acetyl-L-glutamate + CoA + H(+)
- Glutamate N-acetyltransferase (EC 2.3.1.35), 10 proteins: N(2)-acetyl-L-ornithine + L-glutamate = N-acetyl-L-glutamate + L-ornithine
- Arginine biosynthesis bifunctional protein ArgJ 1 (EC 2.3.1.35, 2.3.1.1), 3 proteins: N(2)-acetyl-L-ornithine + L-glutamate = N-acetyl-L-glutamate + L-ornithine; L-glutamate + acetyl-CoA = N-acetyl-L-glutamate + CoA + H(+)
- Arginine biosynthesis bifunctional protein ArgJ 2 (EC 2.3.1.35, 2.3.1.1), 3 proteins: N(2)-acetyl-L-ornithine + L-glutamate = N-acetyl-L-glutamate + L-ornithine; L-glutamate + acetyl-CoA = N-acetyl-L-glutamate + CoA + H(+)
- Arginine biosynthesis bifunctional protein ArgJ 1, mitochondrial (EC 2.3.1.35, 2.3.1.1), 2 proteins: N(2)-acetyl-L-ornithine + L-glutamate = N-acetyl-L-glutamate + L-ornithine; L-glutamate + acetyl-CoA = N-acetyl-L-glutamate + CoA + H(+)
- Arginine biosynthesis bifunctional protein ArgJ 2, mitochondrial (EC 2.3.1.35, 2.3.1.1), 2 proteins: N(2)-acetyl-L-ornithine + L-glutamate = N-acetyl-L-glutamate + L-ornithine; L-glutamate + acetyl-CoA = N-acetyl-L-glutamate + CoA + H(+)
- Arginine biosynthesis bifunctional protein ArgJ 3 (EC 2.3.1.35, 2.3.1.1), 1 protein: N(2)-acetyl-L-ornithine + L-glutamate = N-acetyl-L-glutamate + L-ornithine; L-glutamate + acetyl-CoA = N-acetyl-L-glutamate + CoA + H(+)

Sub-pathway: L-ornithine from N(2)-acetyl-L-ornithine (linear)
Step 1 of 1:
- Acetylornithine deacetylase (EC 3.5.1.16), 72 proteins: N(2)-acetyl-L-ornithine + H2O = L-ornithine + acetate
- Putative acetylornithine deacetylase (EC 3.5.1.16), 1 protein: N(2)-acetyl-L-ornithine + H2O = L-ornithine + acetate

Sub-pathway: N(2)-acetyl-L-ornithine from L-glutamate
Step 1 of 4:
- Arginine biosynthesis bifunctional protein ArgJ (EC 2.3.1.35, 2.3.1.1), 123 proteins: N(2)-acetyl-L-ornithine + L-glutamate = N-acetyl-L-glutamate + L-ornithine; L-glutamate + acetyl-CoA = N-acetyl-L-glutamate + CoA + H(+)
- Arginine biosynthesis bifunctional protein ArgJ, mitochondrial (EC 2.3.1.35, 2.3.1.1), 67 proteins: N(2)-acetyl-L-ornithine + L-glutamate = N-acetyl-L-glutamate + L-ornithine; L-glutamate + acetyl-CoA = N-acetyl-L-glutamate + CoA + H(+)
- Amino-acid acetyltransferase (EC 2.3.1.1), 63 proteins: L-glutamate + acetyl-CoA = N-acetyl-L-glutamate + CoA + H(+)
- Amino-acid acetyltransferase, mitochondrial (EC 2.3.1.1), 42 proteins: L-glutamate + acetyl-CoA = N-acetyl-L-glutamate + CoA + H(+)
- Arginine biosynthesis bifunctional protein ArgJ, chloroplastic (EC 2.3.1.35, 2.3.1.1), 11 proteins: N(2)-acetyl-L-ornithine + L-glutamate = N-acetyl-L-glutamate + L-ornithine; L-glutamate + acetyl-CoA = N-acetyl-L-glutamate + CoA + H(+)
- Arginine biosynthesis bifunctional protein ArgJ 1 (EC 2.3.1.35, 2.3.1.1), 3 proteins: N(2)-acetyl-L-ornithine + L-glutamate = N-acetyl-L-glutamate + L-ornithine; L-glutamate + acetyl-CoA = N-acetyl-L-glutamate + CoA + H(+)
- Arginine biosynthesis bifunctional protein ArgJ 2 (EC 2.3.1.35, 2.3.1.1), 3 proteins: N(2)-acetyl-L-ornithine + L-glutamate = N-acetyl-L-glutamate + L-ornithine; L-glutamate + acetyl-CoA = N-acetyl-L-glutamate + CoA + H(+)
- Bifunctional protein ArgHA (EC 4.3.2.1, 2.3.1.1), 2 proteins: 2-(N(omega)-L-arginino)succinate = fumarate + L-arginine; L-glutamate + acetyl-CoA = N-acetyl-L-glutamate + CoA + H(+)
- Arginine biosynthesis bifunctional protein ArgJ 1, mitochondrial (EC 2.3.1.35, 2.3.1.1), 2 proteins: N(2)-acetyl-L-ornithine + L-glutamate = N-acetyl-L-glutamate + L-ornithine; L-glutamate + acetyl-CoA = N-acetyl-L-glutamate + CoA + H(+)
- Arginine biosynthesis bifunctional protein ArgJ 2, mitochondrial (EC 2.3.1.35, 2.3.1.1), 2 proteins: N(2)-acetyl-L-ornithine + L-glutamate = N-acetyl-L-glutamate + L-ornithine; L-glutamate + acetyl-CoA = N-acetyl-L-glutamate + CoA + H(+)
- N-acetylglutamate synthase, mitochondrial (EC 2.3.1.1), 2 proteins: L-glutamate + acetyl-CoA = N-acetyl-L-glutamate + CoA + H(+)
- Arginine biosynthesis bifunctional protein ArgJ 3 (EC 2.3.1.35, 2.3.1.1), 1 protein: N(2)-acetyl-L-ornithine + L-glutamate = N-acetyl-L-glutamate + L-ornithine; L-glutamate + acetyl-CoA = N-acetyl-L-glutamate + CoA + H(+)
- Probable amino-acid acetyltransferase NAGS1, chloroplastic (EC 2.3.1.1), 1 protein: L-glutamate + acetyl-CoA = N-acetyl-L-glutamate + CoA + H(+)
- Probable amino-acid acetyltransferase NAGS2, chloroplastic (EC 2.3.1.1), 1 protein: L-glutamate + acetyl-CoA = N-acetyl-L-glutamate + CoA + H(+)
Step 2 of 4:
- Acetylglutamate kinase (EC 2.7.2.8), 564 proteins: N-acetyl-L-glutamate + ATP = N-acetyl-L-glutamyl 5-phosphate + ADP
- Protein ARG5,6, mitochondrial (EC 1.2.1.38, 2.7.2.8), 2 proteins: N-acetyl-L-glutamate 5-semialdehyde + phosphate + NADP(+) = N-acetyl-L-glutamyl 5-phosphate + NADPH + H(+); N-acetyl-L-glutamate + ATP = N-acetyl-L-glutamyl 5-phosphate + ADP
- Bifunctional protein argC, mitochondrial (EC 1.2.1.38, 2.7.2.8), 1 protein: N-acetyl-L-glutamate 5-semialdehyde + phosphate + NADP(+) = N-acetyl-L-glutamyl 5-phosphate + NADPH + H(+); N-acetyl-L-glutamate + ATP = N-acetyl-L-glutamyl 5-phosphate + ADP
- Protein arg-6, mitochondrial (EC 1.2.1.38, 2.7.2.8), 1 protein: N-acetyl-L-glutamate 5-semialdehyde + phosphate + NADP(+) = N-acetyl-L-glutamyl 5-phosphate + NADPH + H(+); N-acetyl-L-glutamate + ATP = N-acetyl-L-glutamyl 5-phosphate + ADP
- Protein arg11, mitochondrial (EC 1.2.1.38, 2.7.2.8), 1 protein: N-acetyl-L-glutamate 5-semialdehyde + phosphate + NADP(+) = N-acetyl-L-glutamyl 5-phosphate + NADPH + H(+); N-acetyl-L-glutamate + ATP = N-acetyl-L-glutamyl 5-phosphate + ADP
- Acetylglutamate kinase, chloroplastic (EC 2.7.2.8), 1 protein: N-acetyl-L-glutamate + ATP = N-acetyl-L-glutamyl 5-phosphate + ADP
Step 3 of 4:
- N-acetyl-gamma-glutamyl-phosphate reductase (EC 1.2.1.38), 384 proteins: N-acetyl-L-glutamate 5-semialdehyde + phosphate + NADP(+) = N-acetyl-L-glutamyl 5-phosphate + NADPH + H(+)
- N-acetyl-gamma-glutamyl-phosphate reductase 1 (EC 1.2.1.38), 3 proteins: N-acetyl-L-glutamate 5-semialdehyde + phosphate + NADP(+) = N-acetyl-L-glutamyl 5-phosphate + NADPH + H(+)
- N-acetyl-gamma-glutamyl-phosphate reductase 2 (EC 1.2.1.38), 3 proteins: N-acetyl-L-glutamate 5-semialdehyde + phosphate + NADP(+) = N-acetyl-L-glutamyl 5-phosphate + NADPH + H(+)
- Protein ARG5,6, mitochondrial (EC 1.2.1.38, 2.7.2.8), 2 proteins: N-acetyl-L-glutamate 5-semialdehyde + phosphate + NADP(+) = N-acetyl-L-glutamyl 5-phosphate + NADPH + H(+); N-acetyl-L-glutamate + ATP = N-acetyl-L-glutamyl 5-phosphate + ADP
- Probable N-acetyl-gamma-glutamyl-phosphate reductase, chloroplastic (EC 1.2.1.38), 2 proteins: N-acetyl-L-glutamate 5-semialdehyde + phosphate + NADP(+) = N-acetyl-L-glutamyl 5-phosphate + NADPH + H(+)
- Bifunctional protein argC, mitochondrial (EC 1.2.1.38, 2.7.2.8), 1 protein: N-acetyl-L-glutamate 5-semialdehyde + phosphate + NADP(+) = N-acetyl-L-glutamyl 5-phosphate + NADPH + H(+); N-acetyl-L-glutamate + ATP = N-acetyl-L-glutamyl 5-phosphate + ADP
- Protein arg-6, mitochondrial (EC 1.2.1.38, 2.7.2.8), 1 protein: N-acetyl-L-glutamate 5-semialdehyde + phosphate + NADP(+) = N-acetyl-L-glutamyl 5-phosphate + NADPH + H(+); N-acetyl-L-glutamate + ATP = N-acetyl-L-glutamyl 5-phosphate + ADP
- Protein arg11, mitochondrial (EC 1.2.1.38, 2.7.2.8), 1 protein: N-acetyl-L-glutamate 5-semialdehyde + phosphate + NADP(+) = N-acetyl-L-glutamyl 5-phosphate + NADPH + H(+); N-acetyl-L-glutamate + ATP = N-acetyl-L-glutamyl 5-phosphate + ADP
Step 4 of 4:
- Acetylornithine aminotransferase (EC 2.6.1.11), 72 proteins: N(2)-acetyl-L-ornithine + 2-oxoglutarate = N-acetyl-L-glutamate 5-semialdehyde + L-glutamate
- Acetylornithine/succinyldiaminopimelate aminotransferase (EC 2.6.1.11, 2.6.1.17), 10 proteins: N(2)-acetyl-L-ornithine + 2-oxoglutarate = N-acetyl-L-glutamate 5-semialdehyde + L-glutamate; N-succinyl-(2S,6S)-2,6-diaminopimelate + 2-oxoglutarate = (S)-2-succinylamino-6-oxoheptanedioate + L-glutamate
- Acetylornithine aminotransferase, mitochondrial (EC 2.6.1.11), 8 proteins: N(2)-acetyl-L-ornithine + 2-oxoglutarate = N-acetyl-L-glutamate 5-semialdehyde + L-glutamate
- Acetylornithine aminotransferase 1 (EC 2.6.1.11), 6 proteins: N(2)-acetyl-L-ornithine + 2-oxoglutarate = N-acetyl-L-glutamate 5-semialdehyde + L-glutamate
- Acetylornithine aminotransferase 2 (EC 2.6.1.11), 6 proteins: N(2)-acetyl-L-ornithine + 2-oxoglutarate = N-acetyl-L-glutamate 5-semialdehyde + L-glutamate
- Probable acetylornithine aminotransferase, mitochondrial (EC 2.6.1.11), 2 proteins: N(2)-acetyl-L-ornithine + 2-oxoglutarate = N-acetyl-L-glutamate 5-semialdehyde + L-glutamate
- Succinylornithine transaminase/acetylornithine aminotransferase (EC 2.6.1.11, 2.6.1.81), 1 protein: N(2)-succinyl-L-ornithine + 2-oxoglutarate = N-succinyl-L-glutamate 5-semialdehyde + L-glutamate; N(2)-acetyl-L-ornithine + 2-oxoglutarate = N-acetyl-L-glutamate 5-semialdehyde + L-glutamate
- Acetylornithine aminotransferase, chloroplastic/mitochondrial (EC 2.6.1.11), 1 protein: N(2)-acetyl-L-ornithine + 2-oxoglutarate = N-acetyl-L-glutamate 5-semialdehyde + L-glutamate

Sub-pathway: carbamoyl phosphate from bicarbonate
Step 1 of 1:
- Carbamoyl phosphate synthase large chain (EC 6.3.4.16, 6.3.5.5), 233 proteins: hydrogencarbonate + L-glutamine + 2 ATP + H2O = carbamoyl phosphate + L-glutamate + 2 ADP + phosphate + 2 H(+); hydrogencarbonate + NH4(+) + 2 ATP = carbamoyl phosphate + 2 ADP + phosphate + 2 H(+)
- Carbamoyl phosphate synthase small chain (EC 6.3.5.5), 172 proteins: hydrogencarbonate + L-glutamine + 2 ATP + H2O = carbamoyl phosphate + L-glutamate + 2 ADP + phosphate + 2 H(+); L-glutamine + H2O = L-glutamate + NH4(+)
- Carbamoyl phosphate synthase arginine-specific small chain (EC 6.3.5.5), 23 proteins: hydrogencarbonate + L-glutamine + 2 ATP + H2O = carbamoyl phosphate + L-glutamate + 2 ADP + phosphate + 2 H(+); L-glutamine + H2O = L-glutamate + NH4(+)
- Carbamoyl phosphate synthase arginine-specific large chain (EC 6.3.4.16, 6.3.5.5), 7 proteins: hydrogencarbonate + L-glutamine + 2 ATP + H2O = carbamoyl phosphate + L-glutamate + 2 ADP + phosphate + 2 H(+); hydrogencarbonate + NH4(+) + 2 ATP = carbamoyl phosphate + 2 ADP + phosphate + 2 H(+)
- Carbamoyl phosphate synthase pyrimidine-specific large chain (EC 6.3.4.16, 6.3.5.5), 4 proteins: hydrogencarbonate + L-glutamine + 2 ATP + H2O = carbamoyl phosphate + L-glutamate + 2 ADP + phosphate + 2 H(+); hydrogencarbonate + NH4(+) + 2 ATP = carbamoyl phosphate + 2 ADP + phosphate + 2 H(+)
- Carbamoyl phosphate synthase large chain, N-terminal section (EC 6.3.4.16, 6.3.5.5), 3 proteins: hydrogencarbonate + L-glutamine + 2 ATP + H2O = carbamoyl phosphate + L-glutamate + 2 ADP + phosphate + 2 H(+); hydrogencarbonate + NH4(+) + 2 ATP = carbamoyl phosphate + 2 ADP + phosphate + 2 H(+)
- Carbamoyl phosphate synthase large chain, C-terminal section (EC 6.3.4.16, 6.3.5.5), 3 proteins: hydrogencarbonate + L-glutamine + 2 ATP + H2O = carbamoyl phosphate + L-glutamate + 2 ADP + phosphate + 2 H(+); hydrogencarbonate + NH4(+) + 2 ATP = carbamoyl phosphate + 2 ADP + phosphate + 2 H(+)
- Carbamoyl phosphate synthase arginine-specific large chain, mitochondrial (EC 6.3.4.16, 6.3.5.5), 2 proteins: hydrogencarbonate + L-glutamine + 2 ATP + H2O = carbamoyl phosphate + L-glutamate + 2 ADP + phosphate + 2 H(+); hydrogencarbonate + NH4(+) + 2 ATP = carbamoyl phosphate + 2 ADP + phosphate + 2 H(+)
- Carbamoyl phosphate synthase small chain, chloroplastic (EC 6.3.5.5), 2 proteins: hydrogencarbonate + L-glutamine + 2 ATP + H2O = carbamoyl phosphate + L-glutamate + 2 ADP + phosphate + 2 H(+); L-glutamine + H2O = L-glutamate + NH4(+)
- Carbamoyl phosphate synthase arginine-specific large chain, chloroplastic (EC 6.3.4.16, 6.3.5.5), 2 proteins: hydrogencarbonate + L-glutamine + 2 ATP + H2O = carbamoyl phosphate + L-glutamate + 2 ADP + phosphate + 2 H(+); hydrogencarbonate + NH4(+) + 2 ATP = carbamoyl phosphate + 2 ADP + phosphate + 2 H(+)

Sub-pathway: L-arginine from L-ornithine and carbamoyl phosphate
Step 1 of 3:
- Ornithine carbamoyltransferase (EC 2.1.3.3), 252 proteins: carbamoyl phosphate + L-ornithine = L-citrulline + phosphate + H(+)
- Ornithine carbamoyltransferase, mitochondrial (EC 2.1.3.3), 7 proteins: carbamoyl phosphate + L-ornithine = L-citrulline + phosphate + H(+)
- Ornithine carbamoyltransferase, anabolic (EC 2.1.3.3), 3 proteins: carbamoyl phosphate + L-ornithine = L-citrulline + phosphate + H(+)
- Ornithine carbamoyltransferase subunit F (EC 2.1.3.3), 1 protein: carbamoyl phosphate + L-ornithine = L-citrulline + phosphate + H(+)
- Ornithine carbamoyltransferase subunit I (EC 2.1.3.3), 1 protein: carbamoyl phosphate + L-ornithine = L-citrulline + phosphate + H(+)
- Ornithine carbamoyltransferase 1, anabolic (EC 2.1.3.3), 1 protein: carbamoyl phosphate + L-ornithine = L-citrulline + phosphate + H(+)
- Ornithine carbamoyltransferase 2, anabolic (EC 2.1.3.3), 1 protein: carbamoyl phosphate + L-ornithine = L-citrulline + phosphate + H(+)
- Ornithine carbamoyltransferase 2, phaseolotoxin-insensitive (EC 2.1.3.3), 1 protein: carbamoyl phosphate + L-ornithine = L-citrulline + phosphate + H(+)
- Ornithine transcarbamylase, mitochondrial (EC 2.1.3.3), 1 protein: carbamoyl phosphate + L-ornithine = L-citrulline + phosphate + H(+)
Step 2 of 3:
- Argininosuccinate synthase (EC 6.3.4.5), 603 proteins: L-citrulline + L-aspartate + ATP = 2-(N(omega)-L-arginino)succinate + AMP + diphosphate + H(+)
- Argininosuccinate synthase, chloroplastic (EC 6.3.4.5), 2 proteins: L-citrulline + L-aspartate + ATP = 2-(N(omega)-L-arginino)succinate + AMP + diphosphate + H(+)
- Argininosuccinate synthase 1 (EC 6.3.4.5), 1 protein: L-citrulline + L-aspartate + ATP = 2-(N(omega)-L-arginino)succinate + AMP + diphosphate + H(+)
- Argininosuccinate synthase 2 (EC 6.3.4.5), 1 protein: L-citrulline + L-aspartate + ATP = 2-(N(omega)-L-arginino)succinate + AMP + diphosphate + H(+)
Step 3 of 3:
- Argininosuccinate lyase (EC 4.3.2.1), 603 proteins: 2-(N(omega)-L-arginino)succinate = fumarate + L-arginine
- Argininosuccinate lyase 1 (EC 4.3.2.1), 5 proteins: 2-(N(omega)-L-arginino)succinate = fumarate + L-arginine
- Argininosuccinate lyase 2 (EC 4.3.2.1), 5 proteins: 2-(N(omega)-L-arginino)succinate = fumarate + L-arginine
- Bifunctional protein ArgH (EC 4.3.2.1, 2.3.1.-), 4 proteins: 2-(N(omega)-L-arginino)succinate = fumarate + L-arginine
- Bifunctional protein ArgHA (EC 4.3.2.1, 2.3.1.1), 2 proteins: 2-(N(omega)-L-arginino)succinate = fumarate + L-arginine; L-glutamate + acetyl-CoA = N-acetyl-L-glutamate + CoA + H(+)
- Probable argininosuccinate lyase (EC 4.3.2.1), 1 protein: 2-(N(omega)-L-arginino)succinate = fumarate + L-arginine
- Argininosuccinate lyase, chloroplastic (EC 4.3.2.1), 1 protein: 2-(N(omega)-L-arginino)succinate = fumarate + L-arginine
